The Actinobacterial Phage Holin (HolSD) Family (TC 1.E.63)
==========================================================

Transporter Classification Database family. Class 1: Channels/Pores; subclass 1.E: Holins. 12 transport systems.

1.E.63.1.1  Characterized holin, Gp19 or HolSD of 76 aas and 2 TMSs (Lu et al. 2019).
  Example: Gp19 or HolSD of Streptomyces phage phiSASD1
  Substrates: protein
  Protein: YP_003714769.1 - gp19 - Streptomyces phage phiSASD1 - 2 TMS

1.E.63.1.2  Uncharacterized holin homologue of 78 aas and 2 TMSs.
  Example: Holin of Actinoplanes italicus
  Protein: WP_106330911 - WP_106330911.1 hypothetical protein - Actinoplanes italicus - 2 TMS

1.E.63.1.3  Putative holin of 100 aas and 2 TMSs.
  Example: Holin of Micromonospora aurantiaca
  Substrates: protein
  Protein: WP_114918670.1 - hypothetical protein - Micromonospora aurantiaca - 2 TMS

1.E.63.1.4  Putative holin of 83 aas and 2 TMSs
  Example: Holin of Salinispora pacifica
  Protein: WP_018727194.1 - hypothetical protein - Salinispora pacifica - 2 TMS

1.E.63.1.5  Putative holin of 77 aas and 2 TMSs.
  Example: Holin of Thermoactinospora rubra
  Protein: WP_084963736.1 - hypothetical protein - Thermoactinospora rubra - 2 TMS

1.E.63.1.6  Putative holin of 83 aas and 2 TMSs
  Example: Holin of Amycolatopsis sp. CFH S0078
  Protein: WP_134667855.1 - hypothetical protein - Amycolatopsis sp. CFH S0078 - 2 TMS

1.E.63.1.7  Putative holin of 70 aas and 2 TMSs
  Example: Holin of Streptomyces albidoflavus
  Protein: WP_085478278.1 - hypothetical protein - Streptomyces albidoflavus - 2 TMS

1.E.63.1.8  Putative holin of 73 aas and 2 TMSs/
  Example: Holin of Catenulispora sp.
  Protein: OLE22368.1 - hypothetical protein AUG49_19320 - Catenulispora sp. 13_1_20CM_3_70_7 - 2 TMS

1.E.63.1.9  Putative holin of 77 aas and 2 TMSs.
  Example: Holin of Ornithinicoccus sp. YJ01
  Protein: WP_152185608.1 - hypothetical protein - Ornithinicoccus sp. YJ01 - 2 TMS

1.E.63.1.10  Putative holin of 75 aas and 2 TMSs
  Example: Holin of Streptomyces aidingensis
  Protein: WP_093839965.1 - hypothetical protein - Streptomyces aidingensis - 2 TMS

1.E.63.1.11  Putative holin of 78 aas and 2 TMSs
  Example: Holin of Saccharothrix variisporea
  Protein: WP_121217149.1 - hypothetical protein - Saccharothrix variisporea - 2 TMS

1.E.63.1.12  Gp19 holin of 76 aas and 2 TMSs.
  Example: Gp19 of Streptomyces phage phiSASD1
  Substrates: protein
  Protein: ADE43486.1 - gp19 - Streptomyces phage phiSASD1 - 2 TMS